Caption: Cytoplasmic tyrosine kinase FAK becomes activated after interacting with transmembrane integrin proteins allowing FAK to form a complex with Src family kinase. The complex initiates downstream signaling pathways through the phosphorylation of other proteins such as ERK/MAPK.
Paper: Craniofacial and Long Bone Development in the Context of Distraction Osteogenesis. Harsh N. Shah, et al. Plast Reconstr Surg. ;147(1):54e-65e. PMC7773036, F5
Pathway figure: Focal Adhesion Kinase Signaling Pathway
